Text mining of the figure suggests these Homo sapiens genes: CNTN2, NGF, IRAK1, TRD, TGFA, IL1A, GDF2, HDAC11, BMP8A, RELB, BMP10, HDAC5, SIRT2, SIRT5, HDAC8, IL1B, IKBKG, KRAS, RELA, GDF1, PLCB2, PLCD3, MAPK10, HDAC4, HDAC6, TNFSF13B, BCAN, CHUK, IKBKB, BMP3, GDF7, HDAC7, BMP8B, GDF5, HDAC10, TRG, SIRT3, AKT1, AKT3, AKT2, PLCZ1, PLCE1, SIRT6, HRAS, PLCB3, BMP7, LCK, HDAC3, MAPK9, MAPK8, TNFRSF1A, IRF6, LTBR, MAP3K3, HDAC1, NRAS, NFKB1, SIRT7, PLCD1, PLCG1, PLCG2, HDAC9, TNF, BMP4, BMP6, PLCD4, SIRT1, TRA, GDF6, PRKCZ, PLCB4, BMP2, PRKCI, BMP1, TRB, PRKCD, PLCB1, BMP5, HDAC2, SIRT4, PRKCE, PRKCA, PRKCB, PES1, PRKCH, PRKCG, PRKCQ, GSK3A, GSK3B, C1QBP, BMP15, CD40, EGF, PRKD3, CROT, GDF3

Caption: The NFKB signaling pathway
Paper: Beyond reverse pharmacology: Mechanism-based screening of Ayurvedic drugs. R. D. Lele. J Ayurveda Integr Med. 2010 Oct-Dec;1(4):257-265. PMC3117317, Figure 3
Pathway figure: NFKB signaling pathway
